MNXR144877: alcohol dehydrogenase (ethanol, ubq8)

Reaction: ethanol (MNXM1108092) + ubiquinone-2 (MNXM723089) = ubiquinol-8 (MNXM191) + acetaldehyde (MNXM75)
Not balanced or not checked.
Compounds:
- ethanol (MNXM1108092; chebi:16236), C2H6O, charge 0, SMILES CCO
- ubiquinone-2 (MNXM723089; chebi:46372), C19H26O4, charge 0, SMILES COC1=C(OC)C(=O)C(C/C=C(\C)CCC=C(C)C)=C(C)C1=O
- ubiquinol-8 (MNXM191; chebi:61682), C49H76O4, charge 0, SMILES COC1=C(O)C(C)=C(C/C=C(\C)CC/C=C(\C)CC/C=C(\C)CC/C=C(\C)CC/C=C(\C)CC/C=C(\C)CC/C=C(\C)CCC=C(C)C)C(O)=C1OC
- acetaldehyde (MNXM75; chebi:15343), C2H4O, charge 0, SMILES CC=O

The same reaction in each source database:
- ModelSEED rxn13804 (alcohol dehydrogenase (ethanol, ubq8); ALCDUBQ8): Ethanol + Q = Acetaldehyde + Ubiquinol-8
